MNXR150895: polymannosyl GlcNAc-diphospho-ditrans,octacis-undecaprenol kinase

Reaction: ATP + alpha-D-Man-(1->2)-alpha-D-Man-(1->2)-[alpha-D-Man-(1->3)-alpha-D-Man-(1->3)-alpha-D-Man-(1->2)-alpha-D-Man-(1->2)]n-alpha-D-Man-(1->3)-alpha-D-Man-(1->3)-alpha-D-Man-(1->3)-alpha-D-GlcNAc-PP-Und = ADP + 3-O-phospho-alpha-D-Man-(1->2)-alpha-D-Man-(1->2)-alpha-D-Man-(1->3)-alpha-D-Man-(1->3)-[alpha-D-Man-(1->2)-alpha-D-Man-(1->2)-alpha-D-Man-(1->3)-alpha-D-Man-(1->3)]n-alpha-D-Man-(1->3)-alpha-D-Man-(1->3)-alpha-D-GlcNAc-PP-Und
Not balanced or not checked.
EC numbers: 2.7.1.181 (polymannosyl GlcNAc-diphospho-ditrans,octacis-undecaprenol kinase)

The same reaction in each source database:
- MetaCyc RXN-14706: ATP + alpha-D-Man-(1->2)-alpha-D-Man-(1->2)-[alpha-D-Man-(1->3)-alpha-D-Man-(1->3)-alpha-D-Man-(1->2)-alpha-D-Man-(1->2)]n-alpha-D-Man-(1->3)-alpha-D-Man-(1->3)-alpha-D-Man-(1->3)-alpha-D-GlcNAc-PP-Und => ADP + 3-O-phospho-alpha-D-Man-(1->2)-alpha-D-Man-(1->2)-alpha-D-Man-(1->3)-alpha-D-Man-(1->3)-[alpha-D-Man-(1->2)-alpha-D-Man-(1->2)-alpha-D-Man-(1->3)-alpha-D-Man-(1->3)]n-alpha-D-Man-(1->3)-alpha-D-Man-(1->3)-alpha-D-GlcNAc-PP-Und + H+
- ModelSEED rxn42601: ATP + alpha-D-Man-(1->2)-alpha-D-Man-(1->2)-[alpha-D-Man-(1->3)-alpha-D-Man-(1->3)-alpha-D-Man-(1->2)-alpha-D-Man-(1->2)]n-alpha-D-Man-(1->3)-alpha-D-Man-(1->3)-alpha-D-Man-(1->3)-alpha-D-GlcNAc-diphospho-ditrans,octacis-undecaprenol = ADP + H+ + 3-O-phospho-alpha-D-Man-(1->2)-alpha-D-Man-(1->2)-alpha-D-Man-(1->3)-alpha-D-Man-(1->3)-[alpha-D-Man-(1->2)-alpha-D-Man-(1->2)-alpha-D-Man-(1->3)-alpha-D-Man-(1->3)]n-alpha-D-Man-(1->3)-alpha-D-Man-(1->3)-alpha-D-GlcNAc-diphospho-ditrans,octacis-undecaprenol
